MNXR164203: reaction in the MetaNetX namespace

Reaction: 4 a reduced ferredoxin [iron-sulfur] cluster + 3 H(+) + 2 2,4-dibromophenol + O2 = 4 an oxidized ferredoxin [iron-sulfur] cluster + bromide + 2-bromo-4-(2,4-dibromophenoxy)phenol + 2 H2O
Mass and charge balanced.
EC numbers: 1.14.19.M18

The same reaction in each source database:
- MetaCyc RXN-19097: 2 2,4-dibromophenol + dioxygen + 4 a reduced ferredoxin [iron-sulfur] cluster + 3 H+ => 2-bromo-4-(2,4-dibromophenoxy)phenol + 2 H2O + 4 an oxidized ferredoxin [iron-sulfur] cluster + bromide
